Organism: Herminiimonas arsenicoxydans

Sub-pathway: D-glyceraldehyde 3-phosphate from glycerone phosphate
Step 1 of 1: Triosephosphate isomerase, gene tpiA (HEAR1828), UniProt A4G646, EC 5.3.1.1
  D-glyceraldehyde 3-phosphate = dihydroxyacetone phosphate [RHEA:18585]
  Location: Cytoplasm
  Function: Involved in the gluconeogenesis. Catalyzes stereospecifically the conversion of dihydroxyacetone phosphate (DHAP) to D-glyceraldehyde-3-phosphate (G3P).
  Evidence for the pathway: by sequence model

Sub-pathway: pyruvate from D-glyceraldehyde 3-phosphate
Step 2 of 5: Phosphoglycerate kinase, gene pgk (HEAR2610), UniProt A4G895, EC 2.7.2.3
  (2R)-3-phosphoglycerate + ATP = (2R)-3-phospho-glyceroyl phosphate + ADP [RHEA:14801]
  Location: Cytoplasm
  Evidence for the pathway: by sequence model
Step 4 of 5: Enolase, gene eno (HEAR2188), UniProt A4G737, EC 4.2.1.11
  (2R)-2-phosphoglycerate = phosphoenolpyruvate + H2O [RHEA:10164]
  Cofactors: Mg(2+)
  Location: Cytoplasm. Secreted. Cell surface
  Evidence for the pathway: by sequence model

Pathway: glycolysis (carbohydrate degradation) in Herminiimonas arsenicoxydans.
